MAPK signalling in the context of wild type BRAF and mutant BRAFV600E
Adaptive Responses as Mechanisms of Resistance to BRAF Inhibitors in Melanoma. Azad Saei, et al. Cancers (Basel). 2019 Aug;11(8):1176. PMC6721815, F2

Schematic of MAPK signalling in the context of wild type BRAF and mutant BRAFV600E. (A) In cells expressing wild type BRAF, ligand-induced activation of RTKs enhances RAS-GTP activity resulting in the dimerization and activation of RAF family members. This binding serves to phosphorylate MEK1/2, which then phosphorylates ERK, resulting in ERK-mediated transcription. (B) Hyper-activation of the pathway in melanoma can occur through oncogenic mutations in NRAS, BRAF, MEK1, ERK, or the loss of function mutations in NF1, FBW7, and USP28. Class I BRAF mutations (V600E) function as monomers to engage the MEK/ERK signal cascade. Mutation statistics were extrapolated from cBioPortal []. SHC, SHC adaptor protein 1; GRB2, growth factor receptor bound protein 2; SOS, son of sevenless; RAS, RAS proto-oncogene; NF1, neurofibromatosis 1; FBW7, F-box and WD repeat domain containing 7; USP28, Ubiquitin specific protease 28; TF, transcription factors; MAPK: Mitogen-Activated Protein Kinase; BRAF: v-raf murine sarcoma viral oncogene homolog B; RTK: receptor tyrosine kinase; RAF: proto oncogene; MEK: mitogen-activated protein kinase; ERK: extracellular signal-related kinase.

Automatic matches of the figure's words to Homo sapiens gene names (unchecked): GRB2, NF1, NRAS, BRAF, USP28
